# Delucemine hydrochloride (USAN)
KEGG drug D03679

Properties
  Formula: C16H17F2N. HCl
  Exact mass: 297.1096
  Mol weight: 297.77

Efficacy
  Neuroprotectant, NMDA receptor antagonist

Pathways of the targets
  Neuroactive ligand-receptor interaction (hsa04080)
  Glutamatergic synapse (hsa04724)

Class
  Neuropsychiatric agent
  DG01498  NMDA receptor antagonist

Classification
  Drug groups > Neuropsychiatric agent > DG01498  NMDA receptor antagonist
  Target-based classification of drugs > Ion channels > Ligand-gated ion channels > Glutamate (ionotropic), NMDA > GRIN (NMDAR)

Cross-references
  CAS: 186495-99-8
  PubChem: 17397775
  LigandBox: D03679
